Regulated entity: TAB3
Type: protein
Organism: Homo sapiens
Identifier: Q8N5C8
Protein name: TGF-beta-activated kinase 1 and MAP3K7-binding protein 3

Curated causal relations that act on it:
RIPK1 (Receptor-interacting serine/threonine-protein kinase 1) up-regulates the activity of TAB3 by binding.
  Evidence (PMID 19927120; Homo sapiens): Tab2 and tab3 activate the jun n-terminal kinase and nuclear factor-kappab pathways through the specific recognition of lys 63-linked polyubiquitin chains by its npl4 zinc-finger (nzf) domain.

SMAD7 (SMAD family member 7) up-regulates TAB3 by binding.
  Evidence (PMID 17384642; Homo sapiens): The formation of smad7-tab2 and smad7-tab3 complexes resulted in the suppression of tnf signaling.

TRAF6 (TNF receptor-associated factor 6) up-regulates the activity of TAB3 by binding.
  Evidence (PMID 25290089; Homo sapiens): The irak1/traf6 complex can also activate jnk and p38 signalling through assembly of a catalytically active tab2-tab3-tak1 complex.